trans-Cinnamoyl beta-D-glucoside (cpd02561) in ModelSEED biochemistry

formula C15H18O7, charge 0, mass 310.0; SMILES O=C(/C=C/c1ccccc1)O[C@@H]1O[C@H](CO)[C@@H](O)[C@H](O)[C@H]1O; InChIKey CJGRGYBLAHPYOM-HOLMNUNMSA-N

Synonyms: 1-O-(trans-cinnamoyl)-beta-D-glucose; 1-O-[(2E)-3-phenylprop-2-enoyl]-beta-D-glucopyranose; 1-O-cinnamoyl-beta-D-glucopyranose; 1-O-trans-Cinnamoyl-beta-D-glucopyranose; 1-O-trans-cinnamoyl-beta-D-glucopyranose; cinnamoyl-beta-D-glucoside; trans-cinnamoyl-beta-D-glucoside

KEGG C04164; MetaCyc TRANS-CINNAMOYL-BETA-D-GLUCOSE; ChEBI 16279

Formed in:
- UDP-glucose + (E)-Cinnamate <=> UDP + trans-Cinnamoyl beta-D-glucoside (rxn01614, EC 2.4.1.177)
- (E)-Cinnamate + UDP-GLUCOSE <=> UDP + trans-Cinnamoyl beta-D-glucoside (rxn19310, EC 2.4.1.177)
Consumed in:
- Methanol + trans-Cinnamoyl beta-D-glucoside <=> D-Glucose + Methyl cinnamate (rxn06683, EC 2.3.1.152)
- Ethanol + trans-Cinnamoyl beta-D-glucoside <=> D-Glucose + Ethyl cinnamate (rxn06684, EC 2.3.1.152)
- trans-Cinnamoyl beta-D-glucoside + ROH <=> D-Glucose + Alkyl cinnamate (rxn06685, EC 2.3.1.152)
- trans-Cinnamoyl beta-D-glucoside + Optal <=> D-Glucose + Propyl cinnamate (rxn06843, EC 2.3.1.152)
- Alcohol + trans-Cinnamoyl beta-D-glucoside <=> D-Glucose + Alkyl cinnamate (rxn11604, EC 2.3.1.152)
- Methanol + trans-Cinnamoyl beta-D-glucoside <=> beta-D-Glucose + Methyl cinnamate (rxn15460, EC 2.3.1.152)
- Methanol + trans-Cinnamoyl beta-D-glucoside <=> Methyl cinnamate + alpha-D-Glucose (rxn15461, EC 2.3.1.152)
- Ethanol + trans-Cinnamoyl beta-D-glucoside <=> beta-D-Glucose + Ethyl cinnamate (rxn15462, EC 2.3.1.152)
- Ethanol + trans-Cinnamoyl beta-D-glucoside <=> Ethyl cinnamate + alpha-D-Glucose (rxn15463, EC 2.3.1.152)
- Alcohol + trans-Cinnamoyl beta-D-glucoside <=> beta-D-Glucose + Alkyl cinnamate (rxn15464, EC 2.3.1.152)
- Alcohol + trans-Cinnamoyl beta-D-glucoside <=> Alkyl cinnamate + alpha-D-Glucose (rxn15465, EC 2.3.1.152)
- trans-Cinnamoyl beta-D-glucoside + Optal <=> beta-D-Glucose + Propyl cinnamate (rxn15508, EC 2.3.1.152)
- trans-Cinnamoyl beta-D-glucoside + Optal <=> Propyl cinnamate + alpha-D-Glucose (rxn15509, EC 2.3.1.152)
- trans-Cinnamoyl beta-D-glucoside + Alcohols <=> beta-D-Glucose + Alkyl cinnamate (rxn17461, EC 2.3.1.152)
- trans-Cinnamoyl beta-D-glucoside + Alcohols <=> D-Glucose + Alkyl cinnamate (rxn46044, EC 2.3.1.152)
- Alcohol + trans-Cinnamoyl beta-D-glucoside <=> beta-D-Glucose + an alkyl cinnamate (rxn49553)